MNXR195276: reaction in the MetaNetX namespace

Reaction: Spike glycoprotein + m336 scFv-pep = Receptor-inhibitor complex
Not balanced or not checked.
Compounds:
- Spike glycoprotein (MNXM1137275; sabiorkM:31598)
- m336 scFv-pep (MNXM1137552; sabiorkM:32391)
- Receptor-inhibitor complex (MNXM1137548; sabiorkM:32387)

The same reaction in each source database:
- SABIO-RK 15914: Spike glycoprotein + m336 scFv-pep = Receptor-inhibitor complex
